Tnip1: innate immunity interactions
Curated in InnateDB. Organism: Mus musculus.

Tnfaip3 interacts with Tnip1 (physical association). anti tag coimmunoprecipitation, embryonic kidney cell line, PMID 10385526; anti tag coimmunoprecipitation, kidney cell line, PMID 12586352; two hybrid, PMID 10385526; anti tag coimmunoprecipitation, PMID 19060883
Tnfaip3 physically interacts with Tnip1 (physical interaction). anti tag coimmunoprecipitation, embryonic kidney cell line, PMID 11389905